MNXR134602: magnesium-protoporphyrin-IX 13-monomethyl ester,NADPH:oxygen oxidoreductase (hydroxylating)

Reaction: H(+) (MNXM1) + O2 (MNXM735438) + NADPH (MNXM738702) + Mg-Protoporphyrin IX 13-monomethyl ester (MNXM741291) = NADP(+) (MNXM5) + 13(1)-Hydroxy-Mg-protoporphyrin IX 13-monomethyl ester (MNXM90591) + H2O (WATER)
Mass and charge balanced.
Compounds:
- H(+) (MNXM1; mnx:PROTON), H, charge 1, SMILES [H+]
- O2 (MNXM735438; chebi:15379), O2, charge 0, SMILES O=O
- NADPH (MNXM738702; chebi:57783), C21H26N7O17P3, charge -4, SMILES NC(=O)C1=CN([C@@H]2O[C@H](COP(=O)([O-])OP(=O)([O-])OC[C@H]3O[C@@H](N4C=NC5=C4N=CN=C5N)[C@H](OP(=O)([O-])[O-])[C@@H]3O)[C@@H](O)[C@H]2O)C=CC1
- Mg-Protoporphyrin IX 13-monomethyl ester (MNXM741291; seedM:cpd02762), C35H33MgN4O4, charge -1, SMILES C=CC1=C(C)C2=N/C1=C\C1=C(C)C(CCC(=O)OC)=C3/C=C4\N=C(/C=C5/C(C)=C(C=C)/C(=C/2)N5[Mg]N13)C(C)=C4CCC(=O)[O-]
- NADP(+) (MNXM5; chebi:58349), C21H25N7O17P3, charge -3, SMILES NC(=O)C1=CC=C[N+]([C@@H]2O[C@H](COP(=O)([O-])OP(=O)([O-])OC[C@H]3O[C@@H](N4C=NC5=C4N=CN=C5N)[C@H](OP(=O)([O-])[O-])[C@@H]3O)[C@@H](O)[C@H]2O)=C1
- 13(1)-Hydroxy-Mg-protoporphyrin IX 13-monomethyl ester (MNXM90591; seedM:cpd08629), C35H33MgN4O5, charge -1, SMILES C=CC1=C(C)C2=N/C1=C\C1=C(C)C(C(O)CC(=O)OC)=C3/C=C4\N=C(/C=C5/C(C)=C(C=C)/C(=C/2)N5[Mg]N13)C(C)=C4CCC(=O)[O-]
- H2O (WATER; mnx:WATER), H2O, charge 0, SMILES [H]O[H]
EC numbers: 1.14.13.81 (magnesium-protoporphyrin IX monomethyl ester (oxidative) cyclase)

The same reaction in each source database:
- ModelSEED rxn04152 (magnesium-protoporphyrin-IX 13-monomethyl ester,NADPH:oxygen oxidoreductase (hydroxylating); Mg-protoporphyrin IX monomethyl ester (oxidative) cyclase; R06265; magnesium-protoporphyrin IX monomethyl ester (oxidative) cyclase; magnesium-protoporphyrin-IX 13-monomethyl ester,NADPH:oxygen): NADPH + O2 + H+ + Mg-Protoporphyrin IX 13-monomethyl ester = H2O + NADP + 13(1)-Hydroxy-Mg-protoporphyrin IX 13-monomethyl ester
- ModelSEED rxn24062 (magnesium-protoporphyrin-IX 13-monomethyl ester,NADPH:oxygen oxidoreductase (hydroxylating); Mg-protoporphyrin IX monomethyl ester (oxidative) cyclase; RXN-5282.d; magnesium-protoporphyrin IX monomethyl ester (oxidative) cyclase; magnesium-protoporphyrin-IX 13-monomethyl ester,NADPH:oxygen): NADPH + O2 + H+ + Mg-Protoporphyrin IX 13-monomethyl ester = H2O + NADP + 13(1)-Hydroxy-Mg-protoporphyrin IX 13-monomethyl ester
- ModelSEED rxn38381 (magnesium-protoporphyrin-IX 13-monomethyl ester,NADPH:oxygen oxidoreductase (hydroxylating); Mg-protoporphyrin IX monomethyl ester (oxidative) cyclase; RXN-5282.c; magnesium-protoporphyrin IX monomethyl ester (oxidative) cyclase; magnesium-protoporphyrin-IX 13-monomethyl ester,NADPH:oxygen): NADPH + O2 + H+ + Mg-Protoporphyrin IX 13-monomethyl ester = H2O + NADP + 13(1)-Hydroxy-Mg-protoporphyrin IX 13-monomethyl ester
